Organism: Dehalococcoides mccartyi (strain ATCC BAA-2100 / JCM 16839 / KCTC 5957 / BAV1)

Sub-pathway: AMP from ADP
Step 1 of 1: Adenylate kinase, gene adk (DehaBAV1_0472), UniProt A5FRW5, EC 2.7.4.3
  AMP + ATP = 2 ADP [RHEA:12973]
  Location: Cytoplasm
  Function: Catalyzes the reversible transfer of the terminal phosphate group between ATP and AMP. Plays an important role in cellular energy homeostasis and in adenine nucleotide metabolism.
  Evidence for the pathway: by sequence model

Pathway: AMP biosynthesis via salvage pathway (purine metabolism) in Dehalococcoides mccartyi (strain ATCC BAA-2100 / JCM 16839 / KCTC 5957 / BAV1).
